lychnose (cpd23436) in ModelSEED biochemistry

formula C24H42O21, charge 0, mass 666.0; SMILES OC[C@H]1O[C@H](OC[C@H]2O[C@H](O[C@]3(CO[C@H]4O[C@H](CO)[C@H](O)[C@H](O)[C@H]4O)O[C@H](CO)[C@@H](O)[C@@H]3O)[C@H](O)[C@@H](O)[C@@H]2O)[C@H](O)[C@@H](O)[C@H]1O; InChIKey BNOGJEJAYILSFT-XNSRJBNMSA-N

Synonyms: 1(F)-alpha-D-galactosylraffinose; 1F-alpha-D-galactosylraffinose; alpha-D-Gal-(1->6)-alpha-D-Glc-(1->2)-beta-D-Fru-(1&harr,1)-alpha-D-Gal; alpha-D-Gal-(1->6)-alpha-D-Glc-(1->2)-beta-D-Fru-(1<->1)-alpha-D-Gal; alpha-D-galactopyranosyl-(1->1)-beta-D-fructofuranosyl alpha-D-galactopyranosyl-(1->6)-alpha-D-glucopyranoside

MetaCyc CPD-12462; ChEBI 27603

Formed in:
- H2O [inside] + ATP [inside] + lychnose [outside] => ADP [inside] + Phosphate [inside] + H+ [inside] + lychnose [inside] (rxn18499, EC 3.6.3.18)
- 2 Melitose <=> Sucrose + lychnose (rxn21869, EC 2.4.1.166)
Consumed in:
- Melitose + lychnose <=> Sucrose + stellariose (rxn21870)